(S)-methylmalonyl-CoA decarboxylase (sodium-transporting)
Rhea reaction RHEA:21396

Enzyme classification: EC 7.2.4.3, (S)-methylmalonyl-CoA decarboxylase (sodium-transporting)
Equation: (S)-methylmalonyl-CoA + Na(+)(in) + H(+)(out) = propanoyl-CoA + Na(+)(out) + CO2
Left side:
- (S)-methylmalonyl-CoA [(S)-methylmalonyl-CoA(5−)]: CHEBI:57327; formula C25H35N7O19P3S, charge -5; SMILES C[C@@H](C(=O)[O-])C(=O)SCCNC(=O)CCNC(=O)[C@H](O)C(C)(C)COP(=O)([O-])OP(=O)([O-])OC[C@H]1O[C@@H](n2cnc3c(N)ncnc32)[C@H](O)[C@@H]1OP(=O)([O-])[O-]
- Na(+) [sodium(1+)] (inside): CHEBI:29101; formula Na, charge 1; SMILES [Na+]
- H(+) [hydron] (outside): CHEBI:15378; formula H, charge 1; SMILES [H+]
Right side:
- propanoyl-CoA [propionyl-CoA(4−)]: CHEBI:57392; formula C24H36N7O17P3S, charge -4; SMILES CCC(=O)SCCNC(=O)CCNC(=O)[C@H](O)C(C)(C)COP(=O)([O-])OP(=O)([O-])OC[C@H]1O[C@@H](n2cnc3c(N)ncnc32)[C@H](O)[C@@H]1OP(=O)([O-])[O-]
- Na(+) [sodium(1+)] (outside): CHEBI:29101; formula Na, charge 1; SMILES [Na+]
- CO2 [carbon dioxide]: CHEBI:16526; formula CO2, charge 0; SMILES O=C=O
Reaction SMILES (left to right): C[C@@H](C(=O)[O-])C(=O)SCCNC(=O)CCNC(=O)[C@H](O)C(C)(C)COP(=O)([O-])OP(=O)([O-])OC[C@H]1O[C@@H](N2C=NC3=C2N=CN=C3N)[C@H](O)[C@@H]1OP(=O)([O-])[O-].[Na+].[H+]>>CCC(=O)SCCNC(=O)CCNC(=O)[C@H](O)C(C)(C)COP(=O)([O-])OP(=O)([O-])OC[C@H]1O[C@@H](N2C=NC3=C2N=CN=C3N)[C@H](O)[C@@H]1OP(=O)([O-])[O-].[Na+].O=C=O
Status: approved, transport across a membrane, chemically balanced.
Cross-references: M-CSA M0070; KEGG R00923; MetaCyc RXN-19738

Enzymes curated in Swiss-Prot (9 proteins, 2 organisms):
- Propionigenium modestum: mmdA, Methylmalonyl-CoA decarboxylase subunit alpha (O54028; experimental; PMID:9428714); mmdD, Methylmalonyl-CoA decarboxylase subunit delta (O54029; experimental; PMID:9428714); mmdC, Methylmalonyl-CoA decarboxylase subunit gamma (O54030; experimental; PMID:9428714); mmdB, Methylmalonyl-CoA decarboxylase subunit beta (O54031; experimental; PMID:9428714)
- Veillonella parvula (Staphylococcus parvulus): mmdD, Methylmalonyl-CoA decarboxylase subunit delta (Q56724; experimental; PMID:2920730, PMID:6852015, PMID:7601825); mmdA, Methylmalonyl-CoA decarboxylase subunit alpha (Q57079; experimental; PMID:2920730, PMID:6852015, PMID:7601825); mmdC, Methylmalonyl-CoA decarboxylase subunit gamma (Q57111; experimental; PMID:2920730, PMID:6852015, PMID:7601825); mmdB, Methylmalonyl-CoA decarboxylase subunit beta (Q57286; experimental; PMID:2920730, PMID:6852015, PMID:7601825); mmdE, Methylmalonyl-CoA decarboxylase subunit epsilon (Q57490; experimental; PMID:2920730, PMID:6852015, PMID:7601825)

Literature: PMID:9428714, PMID:7070502, PMID:2920730, PMID:7601825, PMID:5646172
